irg1l (ZFIN:ZDB-GENE-061103-301)
GO-CAM causal activity model. Organism: Danio rerio.

Annotated activities:
- irg1l acts causally upstream of or within response to bacterium [PMID 24852213]
- irg1l acts causally upstream of or within inflammatory response to wounding [PMID 24852213]